Pseudopelletierine
KEGG compound C10865

## Properties
* Formula: C9H15NO
* Exact mass: 153.1154
* Mol weight: 153.22

## Reactions
* N-Methylpelletierine <=> Pseudopelletierine (R08425)

## Pathways
* Tropane, piperidine and pyridine alkaloid biosynthesis (map00960)
* Biosynthesis of alkaloids derived from ornithine, lysine and nicotinic acid (map01064)
* Biosynthesis of secondary metabolites (map01110)

## Classification
* Phytochemical compounds > Alkaloids > Alkaloids derived from lysine > Piperidine alkaloids

## Cross-references
* CAS: 552-70-5
* PubChem: 13048
* KNApSAcK: C00002300
* NIKKAJI: J14.215H
